genistin gentiobioside biosynthesis

Organisms with evidence: Catharanthus roseus
Source: MetaCyc

Reactions in order:
1. UDP-α-D-glucose + genistin => genistin 7-gentiobioside + UDP + H+ (EC 2.4.1.-; RXN-13831)
   enzyme: genistein-3-O-glucoside 1,6-glucosyltransferase [Catharanthus roseus], encoded by UGT3 (C5NN14); activated by (-)-methyl jasmonate

Genes (1): UGT3

Identifier: PWY-7145
Synonyms: genistein 3-O-gentiobioside biosynthesis
Pathway class: Isoflavonoid Biosynthesis
Linked pathways: genistin -> genistein conjugates interconversion
Expected taxonomic range: Magnoliopsida
Expected taxonomic range: Magnoliopsida
